SOCS1 (suppressor of cytokine signaling 1)
Homo sapiens, OmniPath curated transcription factor targets

Targets, with the resources that list them (4):
- EPHB2 (EPH receptor B2): KEGG
- GSK3B (glycogen synthase kinase 3 beta): KEGG
- MAPK1 (mitogen-activated protein kinase 1): KEGG
- MTOR (mechanistic target of rapamycin kinase): KEGG
